FAD biosynthesis in Geobacillus thermodenitrificans (strain NG80-2)

Class: Cofactor biosynthesis

Sub-pathway: FAD from FMN
Step 1 of 1: Putative bifunctional riboflavin kinase/FMN adenylyltransferase, gene ribF (GTNG_3159), UniProt A4IT50, EC 2.7.1.26, 2.7.7.2
  riboflavin + ATP = FMN + ADP + H(+) [RHEA:14357] PMID:19942660
  FMN + ATP + H(+) = FAD + diphosphate [RHEA:17237] PMID:19942660
  Evidence for the pathway: by similarity
